Target: CNTFR+IL6ST+LIFR
Organism: Homo sapiens
Identifier: complex of P26992_P40189_P42702

Regulation collected from pathway and interaction resources:
CNTF (Ciliary neurotrophic factor) acts on CNTFR+IL6ST+LIFR [CellChatDB, CellPhoneDB, DLRP, ICELLNET; PMID 10812968, 12643274, 16051226, 26187859, 7810882, 8627290, 9143707]
CLCF1+CRLF1 complex acts on CNTFR+IL6ST+LIFR [HPMR; PMID 10966616, 11285233, 11294841]
Signalling regulators without a cited paper, each acts on CNTFR+IL6ST+LIFR: CLCF1 [CellChatDB, CellPhoneDB]

Intercellular roles and location: adhesion, cell adhesion, cell surface, extracellular, plasma membrane, plasma membrane transmembrane, receptor, transmembrane